ALG6 (Homo sapiens): relations recorded in HumanCyc
The pairs below are inferred automatically from reactions and complexes. Any citations are for those, not for the pair itself.

ALG6 catalyses a step that follows the step catalysed by ALG5; ALG9 [PMID 10359825, 10914684, 10924277, 12030331, 15148656, 15945070 and 3 more].
ALG6 catalyses a step that precedes the step catalysed by ALG5; ALG8 [PMID 10359825, 12480927, 15235028, 16007612]; DPAGT1; DPM1 [PMID 10835346]; DPM2 [PMID 10835346]; DPM3 [PMID 10835346].
ALG6 controls consumption of alpha-D-Man-(1->2)-alpha-D-Man-(1->2)-alpha-D-Man-(1->3)-[alpha-D-Man-(1->2)-alpha-D-Man-(1->3)-[alpha-D-Man-(1->2)-alpha-D-Man-(1->6)]-alpha-D-Man-(1->6)]-beta-D-Man-(1->4)-beta-D-GlcNAc-(1->4)-D-GlcNAc(PP-Dol)(2-); dolichyl beta-D-glucosyl phosphate(1-).
ALG6 controls production of dolichyl phosphate.